TRIP6: innate immunity interactions
Curated in InnateDB. Organism: Homo sapiens.

AQP1 interacts with TRIP6 (physical association). two hybrid, PMID 25416956
ATP5O interacts with TRIP6 (physical association). two hybrid, PMID 25416956
Complex of 3 interactors (physical association). bimolecular fluorescence complementation, fibroblast, kidney, PMID 18535250
FASLG interacts with TRIP6 (physical association). two hybrid, PMID 25416956
FOS physically interacts with TRIP6 (physical interaction). anti tag coimmunoprecipitation, PMID 15489293
IL8 physically interacts with TRIP6 (physical interaction; IL8 dna). chromatin immunoprecipitation assays, epithelial cell, cervical cancer cell line, PMID 15489293
MYD88 physically interacts with TRIP6 (physical interaction). flag tag coimmunoprecipitation, PMID 15657077
NEDD9 physically interacts with TRIP6 (physical interaction). two hybrid, PMID 16624523; two hybrid, PMID 11782456
NOD1 physically interacts with TRIP6 (physical interaction). flag tag coimmunoprecipitation, PMID 15657077
PTPN13 physically interacts with TRIP6 (physical interaction). anti tag coimmunoprecipitation, embryonic kidney cell line, PMID 17591779; two hybrid, PMID 10400701; anti tag coimmunoprecipitation, embryonic kidney cell line, PMID 10400701; pull down, PMID 10400701
Phosphorylation of TRIP6 by PTPN13 (dephosphorylation; PTPN13 as enzyme, TRIP6 as enzyme target). in gel phosphatase assay, PMID 17591779
Phosphorylation of TRIP6 by SRC (phosphorylation; SRC as enzyme, TRIP6 as enzyme target). protein kinase assay, PMID 17591779; protein kinase assay, PMID 15988003
Phosphorylation of TRIP6 by PRKAA2 (phosphorylation; TRIP6 as enzyme target, PRKAA2 as enzyme). in-gel kinase assay, PMID 16624523
RHOA interacts with TRIP6 (physical association). two hybrid, PMID 25416956
RIPK2 physically interacts with TRIP6 (physical interaction). flag tag coimmunoprecipitation, PMID 15657077
SLC25A6 interacts with TRIP6 (physical association). two hybrid, PMID 25416956
TOLLIP physically interacts with TRIP6 (physical interaction). flag tag coimmunoprecipitation, PMID 15657077
TRIP6 interacts with BYSL (physical association). two hybrid, PMID 21516116; two hybrid, PMID 25416956
TRIP6 interacts with HOXA9 (physical association). pull down, T cell, embryonic kidney cell line, PMID 16189514; affinity chromatography technology, PMID 16189514
TRIP6 interacts with POT1 (physical association). coimmunoprecipitation, fibrosarcoma cell line, PMID 20634563
TRIP6 interacts with TERF2 (physical association). coimmunoprecipitation, fibrosarcoma cell line, PMID 20634563
TRIP6 interacts with TINF2 (physical association). coimmunoprecipitation, fibrosarcoma cell line, PMID 20634563
TRIP6 physically interacts with ENG (physical interaction). two hybrid, PMID 15148318; coimmunoprecipitation, endothelial cell, umbilical vein endothelial cell line, PMID 15148318; anti tag coimmunoprecipitation, fibroblast, kidney, PMID 15148318
TRIP6 physically interacts with Fos (physical interaction). pull down, PMID 18535250
TRIP6 physically interacts with Fosb (physical interaction). pull down, PMID 18535250
TRIP6 physically interacts with Fosl1 (physical interaction). pull down, PMID 18535250
TRIP6 physically interacts with Fosl2 (physical interaction). pull down, PMID 18535250
TRIP6 physically interacts with IRAK1 (physical interaction). flag tag coimmunoprecipitation, PMID 15657077
TRIP6 physically interacts with LPAR2 (physical interaction). two hybrid, PMID 16624523; two hybrid, PMID 14688263; pull down, PMID 14688263
TRIP6 physically interacts with MMP1 (physical interaction; MMP1 dna). chromatin immunoprecipitation assays, epithelial cell, cervical cancer cell line, PMID 15489293
TRIP6 physically interacts with NR3C1 (physical interaction). two hybrid, PMID 15489293; anti tag coimmunoprecipitation, epithelial cell, cervical cancer cell line, PMID 15489293; pull down, PMID 15489293
TRIP6 physically interacts with PRKAA2 (physical interaction). two hybrid, PMID 16624523; anti tag coimmunoprecipitation, embryonic kidney cell line, PMID 16624523; two hybrid, PMID 19616115
TRIP6 physically interacts with RELA (physical interaction). anti tag coimmunoprecipitation, PMID 15489293
TRIP6 physically interacts with TLR2 (physical interaction). flag tag coimmunoprecipitation, PMID 15657077
TRIP6 physically interacts with TRAF2 (physical interaction). flag tag coimmunoprecipitation, PMID 15657077
TRIP6 physically interacts with TRAF6 (physical interaction). flag tag coimmunoprecipitation, kidney cell line, PMID 15657077
ZNF384 interacts with TRIP6 (physical association). anti tag coimmunoprecipitation, epithelial cell, embryonic kidney cell line, PMID 26186194